Complex: DGAT2-MGAT2 complex
Species: Homo sapiens
Database: CORUM
Functions: triglyceride biosynthetic process
Cell line: HEK-293 cells
Purification: coimmunoprecipitation; cross-linking study
Reference: PMID 25164810

Subunits (2):
- MGAT2 (alpha-1,6-mannosyl-glycoprotein 2-beta-N-acetylglucosaminyltransferase): Alpha-1,6-mannosyl-glycoprotein 2-beta-N-acetylglucosaminyltransferase
- DGAT2 (diacylglycerol O-acyltransferase 2): Diacylglycerol O-acyltransferase 2
